1,2-Diacyl-sn-glycerol didodecanoyl (cpd15306) in ModelSEED biochemistry

formula C27H52O5, charge 0, mass 456.0

BiGG 12dgr120

Formed in:
- 1,2-Diacyl-sn-glycerol didodecanoyl [outside] <=> 1,2-Diacyl-sn-glycerol didodecanoyl [inside] (rxn07912)
- H2O + 1,2-didodecanoyl-sn-glycerol 3-phosphate <=> Phosphate + H+ + 1,2-Diacyl-sn-glycerol didodecanoyl (rxn09062, EC 3.1.3.4)
Consumed in:
- ATP + 1,2-Diacyl-sn-glycerol didodecanoyl <=> ADP + 1,2-didodecanoyl-sn-glycerol 3-phosphate (rxn08294, EC 2.7.1.107)